Organism: Hahella chejuensis (strain KCTC 2396)

Member: 2-dehydro-3-deoxyphosphooctonate aldolase, gene kdsA (HCH_01866), UniProt Q2SKX1, EC 2.5.1.55
  D-arabinose 5-phosphate + phosphoenolpyruvate + H2O = 3-deoxy-alpha-D-manno-2-octulosonate-8-phosphate + phosphate [RHEA:14053]
  Location: Cytoplasm
  Evidence for the pathway: by sequence model
Member: 3-deoxy-manno-octulosonate cytidylyltransferase, gene kdsB (HCH_02706), UniProt Q2SIN2, EC 2.7.7.38
  3-deoxy-alpha-D-manno-oct-2-ulosonate + CTP = CMP-3-deoxy-beta-D-manno-octulosonate + diphosphate [RHEA:23448]
  Location: Cytoplasm
  Function: Activates KDO (a required 8-carbon sugar) for incorporation into bacterial lipopolysaccharide in Gram-negative bacteria.
  Evidence for the pathway: by sequence model

Pathway: lipopolysaccharide biosynthesis (bacterial outer membrane biogenesis) in Hahella chejuensis (strain KCTC 2396).
